Reaction: 9beta-stemod-13(17)-en-19-al (MNXM147891) + Flavin (MNXM729101) + 2 H2O (WATER) = 9beta-stemod-13(17)-en-19-ol (MNXM147892) + Reduced flavin (MNXM728242) + O2 (MNXM735438)
Not balanced or not checked.
Compounds:
- 9beta-stemod-13(17)-en-19-al (MNXM147891; metacycM:CPD-16680), C20H30O, charge 0, SMILES C=C1CC[C@@]23C[C@@H]1C[C@@H]2CC[C@H]1[C@@](C)(C=O)CCC[C@@]13C
- Flavin (MNXM729101; seedM:cpd11630), C12H9N4O2*, charge 0, SMILES [*]N1C2=CC(C)=C(C)C=C2N=C2C(=O)NC(=O)N=C21
- H2O (WATER; mnx:WATER), H2O, charge 0, SMILES [H]O[H]
- 9beta-stemod-13(17)-en-19-ol (MNXM147892; metacycM:CPD-16679), C20H32O, charge 0, SMILES C=C1CC[C@@]23C[C@@H]1C[C@@H]2CC[C@H]1[C@@](C)(CO)CCC[C@@]13C
- Reduced flavin (MNXM728242; seedM:cpd21035), C12H11N4O2*, charge 0, SMILES [*]N1C2=CC(C)=C(C)C=C2NC2C(=O)NC(=O)N=C21
- O2 (MNXM735438; chebi:15379), O2, charge 0, SMILES O=O

The same reaction in each source database:
- ModelSEED: O2 + Reduced flavin + 9beta-stemod-13(17)-en-19-ol = 2 H2O + H+ + Flavin + 9beta-stemod-13(17)-en-19-al

Names: syn-stemod-13(17)-19-ol monooxygenase

Source identifiers: ModelSEED rxn46519
MetaNetX MNXR186917
